Protein: BRCA2 (BRCA2 DNA repair associated)
Species: Homo sapiens
Database: PhosphoSitePlus regulatory sites
Protein type: DNA repair, damage; Nuclear receptor co-regulator; Tumor suppressor
UniProt: P51587

Modified sites with a known effect (4):
- T77 phosphorylation: SYNQLAStPIIFKEQ | function: molecular association, regulation | process: cell cycle regulation | protein binding: PLK1 (induced); RAD51 (induced) | PMID 24448238; 24835992
- S193 phosphorylation: AEVDPDMsWSSSLAT | function: molecular association, regulation; intracellular localization; enzymatic activity, induced | process: cytoskeletal reorganization | protein binding: MYH14 (induced) | note: Inhibiting this binding inactivated the ATPase activity, formation of the midbody, and interruption of cytokinesis.; localizes to Flemming body | PMID 24448238
- T207 phosphorylation: TPPTLSStVLIVRNE | function: molecular association, regulation; phosphorylation | process: cell cycle regulation; cell growth, induced | protein binding: PPP2CA (induced); BUB1 (induced); PLK1 (induced) | note: causes self priming of its phosphorylation | PMID 32286328
- S3291 phosphorylation: SPICTFVsPAAQKAF | function: molecular association, regulation | process: cell cycle regulation; chromatin organization, altered; DNA repair, inhibited | protein binding: RAD51 (disrupted) | PMID 15800615; 17515903; 18593900; 32726637
